Category: Headache
Organism: Homo sapiens
Source: DisGeNet, disease

Members (5):
CSF3, GNRH1, IFNA2, IL6, OXT